SBML model, repository marinaEM/Hipathia_IFN1_Renin-Angiotensin_analysis: 945 (part 1 of 2)

Organism: Homo sapiens


Species
- ZC3H7Acomp_complex: symbol csa72; levels 0-1; hgnc ZC3H7A; refseq NM_014153; UniProt Q8IWR0 ZC3H7A; Ensembl ENSG00000122299; GeneID 29066; hgnc 30959; EC 3.4.19.12; EC 3.4.22.69
- ACcomp_complex: symbol csa95; levels 0-1; Ensembl ENSG00000093010; UniProt P21964 COMT; hgnc COMT; hgnc 2228; EC 2.1.1.6; refseq NM_000754; GeneID 1312; PubChem 34755
- spartcomp_complex: symbol csa24; levels 0-1; EC 2.7.7.48; EC 2.1.1.-; EC 3.4.19.12; EC 3.4.22.69; UniProt P0DTD1 rep; hgnc rep; EC 3.1.-.-; EC 3.4.22.-
- AIFMFlaComp_complex: symbol csa58; levels 0-1; hgnc AIFM1; hgnc 8768; GeneID 9131; EC 1.6.99.-; UniProt O95831 AIFM1; Ensembl ENSG00000156709; refseq NM_001130846; PubChem 643975
- SAdComp2_complex: symbol csa55; levels 0-1; PubChem 34755; UniProt P31153 MAT2A; EC 2.5.1.6; Ensembl ENSG00000168906; hgnc 6904; hgnc MAT2A; GeneID 4144; refseq NM_005911
- DNCcomp_complex: symbol csa96; levels 0-1; Ensembl ENSG00000093010; UniProt P21964 COMT; hgnc COMT; hgnc 2228; EC 2.1.1.6; refseq NM_000754; GeneID 1312; PubChem 6914595
- EDNRAmbComp_complex: symbol csa60; levels 0-1; refseq NM_001166055; hgnc 3179; UniProt P25101 EDNRA; Ensembl ENSG00000151617; GeneID 1909; hgnc EDNRA; PubChem 6918493
- COMT_complex: symbol csa91; levels 0-1; Ensembl ENSG00000093010; UniProt P21964 COMT; hgnc COMT; hgnc 2228; EC 2.1.1.6; refseq NM_000754; GeneID 1312; EC 3.4.19.12
- IRcomp_complex: symbol csa126; levels 0-1; PubChem 37542; GeneID 3615; hgnc IMPDH2; EC 1.1.1.205; UniProt P12268 IMPDH2; refseq NM_000884; hgnc 6053; Ensembl ENSG00000178035
- ZonisamideComp_complex: symbol csa77; levels 0-1; hgnc 1371; UniProt O43570 CA12; GeneID 771; refseq NM_001218; EC 4.2.1.1; hgnc CA12; Ensembl ENSG00000074410
- MRPScomp_complex: symbol csa106; levels 0-1; Ensembl ENSG00000144029; UniProt P82675 MRPS5; hgnc 14498; hgnc MRPS5; refseq NM_031902; GeneID 64969; hgnc 14495; refseq NM_001371401
- mat2bcomp_complex: symbol csa15; levels 0-1; GeneID 27430; UniProt Q9NZL9 MAT2B; hgnc MAT2B; refseq NM_013283; Ensembl ENSG00000038274; hgnc 6905; EC 2.7.7.48; EC 2.1.1.-
- NECENVComp_complex: symbol csa57; levels 0-1; hgnc 8743; UniProt P29120 PCSK1; hgnc PCSK1; Ensembl ENSG00000175426; EC 3.4.21.93; GeneID 5122; refseq NM_000439; hgnc env
- GFERcomp_complex: symbol csa120; levels 0-1; hgnc 4236; Ensembl ENSG00000127554; UniProt P55789 GFER; GeneID 2671; refseq NM_005262; EC 1.8.3.2; hgnc GFER; EC 3.4.19.12
- Nuclear_space_Pore_complex: symbol csa10; levels 0-1
- RALAcomp_complex: symbol csa89; levels 0-1; Ensembl ENSG00000006451; hgnc RALA; refseq NM_005402; EC 3.6.5.2; UniProt P11233 RALA; hgnc 9839; GeneID 5898; EC 3.4.19.12
- ZNF250comp_complex: symbol csa129; levels 0-1; Ensembl ENSG00000196150; refseq NM_021061; hgnc ZNF250; GeneID 58500; UniProt P15622 ZNF250; hgnc 13044; EC 3.4.19.12; EC 3.4.22.69
- RNArecognition_complex: symbol csa84; levels 0-1; EC 2.7.7.48; EC 2.1.1.-; EC 3.4.19.12; EC 3.4.22.69; UniProt P0DTD1 rep; hgnc rep; EC 3.1.-.-; EC 3.4.22.-
- SIRT5comp_complex: symbol csa127; levels 0-1; UniProt Q9NXA8 SIRT5; EC 2.3.1.-; hgnc SIRT5; hgnc 14933; GeneID 23408; Ensembl ENSG00000124523; refseq NM_001193267; EC 3.4.19.12
- IMcomp_complex: symbol csa124; levels 0-1; PubChem 446541; GeneID 3615; hgnc IMPDH2; EC 1.1.1.205; UniProt P12268 IMPDH2; refseq NM_000884; hgnc 6053; Ensembl ENSG00000178035
- SRP54comp_complex: symbol csa117; levels 0-1; EC 2.7.7.48; EC 2.1.1.-; EC 3.4.19.12; EC 3.4.22.69; UniProt P0DTD1 rep; hgnc rep; EC 3.1.-.-; EC 3.4.22.-
- EDN1-homo_complex_endoplasmic_space_reticulum: symbol csa39; levels 0-1; hgnc 3176; refseq NM_001955; UniProt P05305 EDN1; hgnc EDN1; GeneID 1906; Ensembl ENSG00000078401
- nup1_complex: symbol csa30; levels 0-1; Ensembl ENSG00000213024; refseq NM_153719; UniProt P37198 NUP62; GeneID 23636; hgnc NUP62; hgnc 8066; UniProt Q7Z3B4 NUP54; refseq NM_001278603
- SScomp_complex: symbol csa128; levels 0-1; UniProt Q9NXA8 SIRT5; EC 2.3.1.-; hgnc SIRT5; hgnc 14933; GeneID 23408; Ensembl ENSG00000124523; refseq NM_001193267; PubChem 5361
- DDX10comp_complex: symbol csa116; levels 0-1; EC 2.7.7.48; EC 2.1.1.-; EC 3.4.19.12; EC 3.4.22.69; UniProt P0DTD1 rep; hgnc rep; EC 3.1.-.-; EC 3.4.22.-
- lipidcomp_complex: symbol csa74; levels 0-1; UniProt Q8WTV0 SCARB1; hgnc 1664; Ensembl ENSG00000073060; hgnc SCARB1; GeneID 949; refseq NM_005505; PubChem 6323481
- AP2M1comp_complex: symbol csa118; levels 0-1; EC 3.4.19.12; EC 3.4.22.69; UniProt P0DTD1 rep; hgnc rep; EC 3.1.-.-; EC 2.7.7.48; EC 2.1.1.-; EC 3.4.22.-
- Fibrillin_complex_human_space_host: symbol csa8; levels 0-1; fixed; Ensembl ENSG00000166147; UniProt P35555 FBN1; hgnc FBN1; hgnc 3603; GeneID 2200; refseq NM_000138; hgnc FBLN2; UniProt P98095 FBLN2
- SEPSECScomp_complex: symbol csa108; levels 0-1; EC 2.9.1.2; hgnc 30605; UniProt Q9HD40 SEPSECS; hgnc SEPSECS; GeneID 51091; refseq NM_016955; Ensembl ENSG00000109618; EC 2.7.7.48
- gtfrnapoly_complex: symbol csa13; levels 0-1; refseq NM_002695; UniProt P19388 POLR2E; Ensembl ENSG00000099817; hgnc POLR2E; hgnc 9192; GeneID 5434; refseq NM_000937; EC 2.7.7.48
- gtf2f2comp_complex: symbol csa16; levels 0-1; GeneID 2963; refseq NM_004128; hgnc 4653; UniProt P13984 GTF2F2; EC 3.6.4.12; hgnc GTF2F2; Ensembl ENSG00000188342; EC 2.7.7.48
- LOXcomp_complex: symbol csa48; levels 0-1; hgnc FBLN5; refseq NM_001384158; hgnc 3602; Ensembl ENSG00000140092; UniProt Q9UBX5 FBLN5; GeneID 10516; hgnc 6665; refseq NM_005576
- MCcomp_complex: symbol csa97; levels 0-1; Ensembl ENSG00000093010; UniProt P21964 COMT; hgnc COMT; hgnc 2228; EC 2.1.1.6; refseq NM_000754; GeneID 1312; PubChem 66414
- SCARB1_complex: symbol csa75; levels 0-1; EC 3.4.19.12; EC 3.4.22.69; UniProt P0DTD1 rep; hgnc rep; EC 3.1.-.-; EC 2.7.7.48; EC 2.1.1.-; EC 3.4.22.-
- FOCADcomp_complex: symbol csa104; levels 0-1; EC 2.7.7.48; EC 2.1.1.-; EC 3.4.19.12; EC 3.4.22.69; UniProt P0DTD1 rep; hgnc rep; EC 3.1.-.-; EC 3.4.22.-
- NCcomp_complex: symbol csa93; levels 0-1; PubChem 5281081; Ensembl ENSG00000093010; UniProt P21964 COMT; hgnc COMT; hgnc 2228; EC 2.1.1.6; refseq NM_000754; GeneID 1312
- GDPcomp_complex: symbol csa90; levels 0-1; CHEBI:17552; PubChem 135398619; Ensembl ENSG00000006451; hgnc RALA; refseq NM_005402; EC 3.6.5.2; UniProt P11233 RALA; hgnc 9839
- znfcomp_complex: symbol csa27; levels 0-1; hgnc 23589; hgnc ZNF503; UniProt Q96F45 ZNF503; Ensembl ENSG00000165655; refseq NM_032772; GeneID 84858; EC 2.7.7.48; EC 2.1.1.-
- NEC1_complex: symbol csa49; levels 0-1; hgnc 8743; UniProt P29120 PCSK1; hgnc PCSK1; Ensembl ENSG00000175426; EC 3.4.21.93; GeneID 5122; refseq NM_000439; GeneID 27430
- IMercomp_complex: symbol csa125; levels 0-1; GeneID 3615; hgnc IMPDH2; EC 1.1.1.205; UniProt P12268 IMPDH2; refseq NM_000884; hgnc 6053; Ensembl ENSG00000178035; PubChem 667490
- NOL10comp_complex: symbol csa110; levels 0-1; EC 2.7.7.48; EC 2.1.1.-; EC 3.4.19.12; EC 3.4.22.69; UniProt P0DTD1 rep; hgnc rep; EC 3.1.-.-; EC 3.4.22.-
- MAT_complex: symbol csa47; levels 0-1; GeneID 27430; UniProt Q9NZL9 MAT2B; hgnc MAT2B; refseq NM_013283; Ensembl ENSG00000038274; hgnc 6905; UniProt P31153 MAT2A; EC 2.5.1.6
- AP2A2comp_complex: symbol csa122; levels 0-1; EC 3.4.19.12; EC 3.4.22.69; UniProt P0DTD1 rep; hgnc rep; EC 3.1.-.-; EC 2.7.7.48; EC 2.1.1.-; EC 3.4.22.-
- EDNRASitaComp_complex: symbol csa59; levels 0-1; refseq NM_001166055; hgnc 3179; UniProt P25101 EDNRA; Ensembl ENSG00000151617; GeneID 1909; hgnc EDNRA; PubChem 643975
- homodimer_complex: symbol csa83; levels 0-1; EC 2.7.7.48; EC 2.1.1.-; EC 3.4.19.12; EC 3.4.22.69; UniProt P0DTD1 rep; hgnc rep; EC 3.1.-.-; EC 3.4.22.-
- EXOCcomp_complex: symbol csa105; levels 0-1; hgnc EXOSC3; UniProt Q9NQT5 EXOSC3; hgnc 17944; refseq NM_016042; GeneID 51010; Ensembl ENSG00000107371; hgnc EXOSC2; refseq NM_014285
- TCFcomp_complex: symbol csa69; levels 0-1; Ensembl ENSG00000140262; hgnc 11623; GeneID 6938; UniProt Q99081 TCF12; hgnc TCF12; refseq NM_003205; EC 3.4.19.12; EC 3.4.22.69
- nup2_complex: symbol csa31; levels 0-1; GeneID 8021; UniProt P35658 NUP214; hgnc NUP214; Ensembl ENSG00000126883; hgnc 8064; refseq NM_005085; Ensembl ENSG00000108559; refseq NM_002532
- Nsp7812_complex_cell: symbol csa64; levels 0-1; EC 3.4.19.12; EC 3.4.22.69; UniProt P0DTD1 rep; hgnc rep; EC 3.1.-.-; EC 2.7.7.48; EC 2.1.1.-; EC 3.4.22.-
- SPcomp_complex: symbol csa109; levels 0-1; CHEBI:18405; PubChem 1051; EC 2.9.1.2; hgnc 30605; UniProt Q9HD40 SEPSECS; hgnc SEPSECS; GeneID 51091; refseq NM_016955
- TCcomp_complex: symbol csa92; levels 0-1; PubChem 4659569; Ensembl ENSG00000093010; UniProt P21964 COMT; hgnc COMT; hgnc 2228; EC 2.1.1.6; refseq NM_000754; GeneID 1312
- EDN1-homo_complex_nucleus: symbol csa42; levels 0-1; Ensembl ENSG00000168090; refseq NM_006833; GeneID 10980; hgnc COPS6; UniProt Q7L5N1 COPS6; hgnc 21749; hgnc 3176; refseq NM_001955
- PEG10comp_complex: symbol csa130; levels 0-1; EC 3.4.19.12; EC 3.4.22.69; hgnc rep; EC 3.1.-.-; GeneID 1489680; EC 2.7.7.48; EC 2.1.1.-; EC 3.4.22.-
- Fibrillin_complex_human_space_host: symbol csa51; levels 0-1; hgnc FBLN2; UniProt P98095 FBLN2; refseq NM_001004019; Ensembl ENSG00000163520; hgnc 3601; GeneID 2199; Ensembl ENSG00000166147; UniProt P35555 FBN1
- RGcomp_complex_cell: symbol csa101; levels 0-1; CHEBI:17552; PubChem 135398619; hgnc 667; refseq NM_001664; Ensembl ENSG00000067560; EC 3.6.5.2; GeneID 387; UniProt P61586 RHOA
- SAdComp_complex: symbol csa53; levels 0-1; PubChem 34755; EC 2.5.1.6; Ensembl ENSG00000151224; hgnc 6903; hgnc MAT1A; GeneID 4143; UniProt Q00266 MAT1A; refseq NM_000429
- ACSLcomp_complex: symbol csa82; levels 0-1; refseq NM_004457; EC 6.2.1.3; GeneID 2181; UniProt O95573 ACSL3; EC 6.2.1.15; Ensembl ENSG00000123983; hgnc ACSL3; hgnc 3570
- EDNRAcetComp_complex: symbol csa62; levels 0-1; PubChem 2244; refseq NM_001166055; hgnc 3179; UniProt P25101 EDNRA; Ensembl ENSG00000151617; GeneID 1909; hgnc EDNRA
- AATFcomp_complex: symbol csa107; levels 0-1; EC 2.7.7.48; EC 2.1.1.-; EC 3.4.19.12; EC 3.4.22.69; UniProt P0DTD1 rep; hgnc rep; EC 3.1.-.-; EC 3.4.22.-
- eifcomp_complex: symbol csa25; levels 0-1; EC 2.7.7.48; EC 2.1.1.-; EC 3.4.19.12; EC 3.4.22.69; UniProt P0DTD1 rep; hgnc rep; EC 3.1.-.-; EC 3.4.22.-
- RBMcomp_complex: symbol csa70; levels 0-1; hgnc 25617; Ensembl ENSG00000089682; refseq NM_018301; UniProt Q96IZ5 RBM41; hgnc RBM41; GeneID 55285; EC 3.4.19.12; EC 3.4.22.69
- NspComp_complex: symbol csa12; levels 0-1; EC 2.7.7.48; EC 2.1.1.-; EC 3.4.19.12; EC 3.4.22.69; UniProt P0DTD1 rep; hgnc rep; EC 3.1.-.-; EC 3.4.22.-
- MYCBPcomp_complex: symbol csa73; levels 0-1; EC 2.3.2.33; UniProt O75592 MYCBP2; refseq NM_015057; GeneID 23077; hgnc MYCBP2; Ensembl ENSG00000005810; hgnc 23386; EC 3.4.19.12
- dcafcomp_complex: symbol csa26; levels 0-1; EC 2.7.7.48; EC 2.1.1.-; EC 3.4.19.12; EC 3.4.22.69; UniProt P0DTD1 rep; hgnc rep; EC 3.1.-.-; EC 3.4.22.-
- LARPcomp_complex: symbol csa71; levels 0-1; EC 3.4.19.12; EC 3.4.22.69; UniProt P0DTD1 rep; hgnc rep; EC 3.1.-.-; EC 2.7.7.48; EC 2.1.1.-; EC 3.4.22.-
- EAcomp_complex: symbol csa78; levels 0-1; PubChem 5281855; hgnc 1371; UniProt O43570 CA12; GeneID 771; refseq NM_001218; EC 4.2.1.1; hgnc CA12; Ensembl ENSG00000074410
- mibcomp_complex: symbol csa28; levels 0-1; EC 2.3.2.27; UniProt Q86YT6 MIB1; GeneID 57534; refseq NM_020774; hgnc MIB1; Ensembl ENSG00000101752; hgnc 21086; EC 2.7.7.48
- TAT-HIV_complex: symbol csa33; levels 0-1; EC 2.6.1.5; hgnc 11573; hgnc TAT; hgnc tat; GeneID 6898; Ensembl ENSG00000198650; UniProt A6MI22; refseq NM_000353
- INPDH2comp_complex: symbol csa123; levels 0-1; EC 3.4.19.12; EC 3.4.22.69; hgnc rep; EC 3.1.-.-; GeneID 1489680; EC 2.7.7.48; EC 2.1.1.-; EC 3.4.22.-
- FGCOMP_complex: symbol csa121; levels 0-1; PubChem 643975; CHEBI:16238; hgnc 4236; Ensembl ENSG00000127554; UniProt P55789 GFER; GeneID 2671; refseq NM_005262; EC 1.8.3.2
- MIBcomp_complex: symbol csa50; levels 0-1; GeneID 28514; Ensembl ENSG00000198719; hgnc 2908; UniProt O00548 DLL1; refseq NM_005618; hgnc DLL1; EC 2.3.2.27; UniProt Q86YT6 MIB1
- CCDCcomp_complex: symbol csa103; levels 0-1; EC 2.7.7.48; EC 2.1.1.-; EC 3.4.19.12; EC 3.4.22.69; UniProt P0DTD1 rep; hgnc rep; EC 3.1.-.-; EC 3.4.22.-
- RAB7comp_complex: symbol csa98; levels 0-1; hgnc 9788; hgnc RAB7A; UniProt P51149 RAB7A; GeneID 7879; refseq NM_004637; Ensembl ENSG00000075785; EC 3.4.19.12; EC 3.4.22.69
- SRP72comp_complex: symbol csa111; levels 0-1; EC 2.7.7.48; EC 2.1.1.-; EC 3.4.19.12; EC 3.4.22.69; UniProt P0DTD1 rep; hgnc rep; EC 3.1.-.-; EC 3.4.22.-
- NECINsComp_complex: symbol csa56; levels 0-1; hgnc INS; GeneID 3630; UniProt P01308 INS; hgnc 8743; UniProt P29120 PCSK1; hgnc PCSK1; Ensembl ENSG00000175426; EC 3.4.21.93
- EDN1-homo_complex_endoplasmic_space_reticulum: symbol csa44; levels 0-1; hgnc 3176; refseq NM_001955; UniProt P05305 EDN1; hgnc EDN1; GeneID 1906; Ensembl ENSG00000078401; hgnc UBQLN4; refseq NM_020131
- EDN1-homo_complex_nucleus: symbol csa37; levels 0-1; hgnc 3176; refseq NM_001955; UniProt P05305 EDN1; hgnc EDN1; GeneID 1906; Ensembl ENSG00000078401; UniProt P46379 BAG6; refseq NM_080703
- DCcomp_complex: symbol csa94; levels 0-1; PubChem 3870203; Ensembl ENSG00000093010; UniProt P21964 COMT; hgnc COMT; hgnc 2228; EC 2.1.1.6; refseq NM_000754; GeneID 1312
- NARS2comp_complex: symbol csa112; levels 0-1; hgnc 26274; UniProt Q96I59 NARS2; hgnc NARS2; Ensembl ENSG00000137513; GeneID 79731; refseq NM_024678; EC 6.1.1.22; EC 2.7.7.48
- HFTcomp_complex: symbol csa80; levels 0-1; hgnc 1371; UniProt O43570 CA12; GeneID 771; refseq NM_001218; EC 4.2.1.1; hgnc CA12; Ensembl ENSG00000074410; PubChem 70876165
- NLcomp_complex: symbol csa113; levels 0-1; PubChem 6267; CHEBI:17196; hgnc 26274; UniProt Q96I59 NARS2; hgnc NARS2; Ensembl ENSG00000137513; GeneID 79731; refseq NM_024678
- EDN1-homo_complex_cell: symbol csa45; levels 0-1; hgnc 3176; refseq NM_001955; UniProt P05305 EDN1; hgnc EDN1; GeneID 1906; Ensembl ENSG00000078401; refseq NM_001166055; hgnc 3179
- ZNFcomp_complex: symbol csa68; levels 0-1; refseq NM_014345; UniProt Q5VUA4 ZNF318; hgnc ZNF318; hgnc 13578; Ensembl ENSG00000171467; GeneID 24149; EC 3.4.19.12; EC 3.4.22.69
- Nsp7812_complex_cell: symbol csa63; levels 0-1; EC 3.4.19.12; EC 3.4.22.69; UniProt P0DTD1 rep; hgnc rep; EC 3.1.-.-; EC 2.7.7.48; EC 2.1.1.-; EC 3.4.22.-
- MPHOSPHcomp_complex: symbol csa102; levels 0-1; hgnc MPHOSPH10; GeneID 10199; hgnc 7213; Ensembl ENSG00000124383; UniProt O00566 MPHOSPH10; refseq NM_005791; EC 2.7.7.48; EC 2.1.1.-
- s389_complex: symbol csa66; levels 0-1; EC 2.7.11.4; UniProt O14874 BCKDK; hgnc BCKDK; GeneID 10295; refseq NM_005881; Ensembl ENSG00000103507; hgnc 16902; EC 3.4.19.12
- MEPCEcomp_complex: symbol csa115; levels 0-1; hgnc MEPCE; Ensembl ENSG00000146834; EC 2.1.1.-; hgnc 20247; GeneID 56257; refseq NM_001194990; UniProt Q7L2J0 MEPCE; hgnc 24912
- CYB5R3comp_complex: symbol csa86; levels 0-1; refseq NM_000398; Ensembl ENSG00000100243; hgnc 2873; UniProt P00387 CYB5R3; GeneID 1727; hgnc CYB5R3; EC 1.6.2.2; EC 3.4.19.12
- RGcomp_complex_cell: symbol csa99; levels 0-1; CHEBI:17552; PubChem 135398619; hgnc 9788; hgnc RAB7A; UniProt P51149 RAB7A; EC 3.6.5.2; GeneID 7879; refseq NM_004637
- ADPcomp_complex: symbol csa67; levels 0-1; EC 2.7.11.4; UniProt O14874 BCKDK; hgnc BCKDK; GeneID 10295; refseq NM_005881; Ensembl ENSG00000103507; hgnc 16902; PubChem 6022
- PTGScomp_complex: symbol csa54; levels 0-1; PubChem 5090; Ensembl ENSG00000073756; hgnc 9605; hgnc PTGS2; UniProt P35354 PTGS2; refseq NM_000963; GeneID 5743; EC 1.14.99.1
- RHOA7comp_complex: symbol csa100; levels 0-1; hgnc 667; refseq NM_001664; Ensembl ENSG00000067560; EC 3.6.5.2; GeneID 387; UniProt P61586 RHOA; hgnc RHOA; EC 3.4.19.12
- NGDNcomp_complex: symbol csa114; levels 0-1; GeneID 25983; UniProt Q8NEJ9 NGDN; hgnc NGDN; refseq NM_001042635; hgnc 20271; Ensembl ENSG00000129460; EC 2.7.7.48; EC 2.1.1.-
- CA12comp_complex: symbol csa76; levels 0-1; hgnc 1371; UniProt O43570 CA12; GeneID 771; refseq NM_001218; EC 4.2.1.1; hgnc CA12; Ensembl ENSG00000074410; EC 3.4.19.12
- BZcomp_complex: symbol csa81; levels 0-1; hgnc 1371; UniProt O43570 CA12; GeneID 771; refseq NM_001218; EC 4.2.1.1; hgnc CA12; Ensembl ENSG00000074410; PubChem 2343
- EDNRMacComp_complex: symbol csa61; levels 0-1; refseq NM_001166055; hgnc 3179; UniProt P25101 EDNRA; Ensembl ENSG00000151617; GeneID 1909; hgnc EDNRA; PubChem 16004692
- nek9comp_complex: symbol csa18; levels 0-1; EC 2.7.7.48; EC 2.1.1.-; EC 3.4.19.12; EC 3.4.22.69; UniProt P0DTD1 rep; hgnc rep; EC 3.1.-.-; EC 3.4.22.-
- Fibrillincomp_complex: symbol csa17; levels 0-1; Ensembl ENSG00000166147; UniProt P35555 FBN1; hgnc FBN1; hgnc 3603; GeneID 2200; refseq NM_000138; hgnc FBLN5; refseq NM_001384158
- FADcomp_complex: symbol csa88; levels 0-1; refseq NM_000398; Ensembl ENSG00000100243; hgnc 2873; UniProt P00387 CYB5R3; GeneID 1727; hgnc CYB5R3; EC 1.6.2.2; PubChem 643975
- COPS_complex_nucleus: symbol csa41; levels 0-1; hgnc 2240; EC 3.4.-.-; Ensembl ENSG00000121022; UniProt Q92905 COPS5; GeneID 10987; hgnc COPS5; refseq NM_006837; GeneID 51138
- SPARTcomp_complex: symbol csa46; levels 0-1; GeneID 23111; hgnc SPART; Ensembl ENSG00000133104; hgnc 18514; refseq NM_001142294; UniProt Q8N0X7 SPART; hgnc AIFM1; hgnc 8768
- HCTcomp_complex: symbol csa79; levels 0-1; hgnc 1371; UniProt O43570 CA12; GeneID 771; refseq NM_001218; EC 4.2.1.1; hgnc CA12; Ensembl ENSG00000074410; PubChem 3639
- EDN1-homo_complex_nucleus: symbol csa43; levels 0-1; hgnc 3176; refseq NM_001955; UniProt P05305 EDN1; hgnc EDN1; GeneID 1906; Ensembl ENSG00000078401; hgnc UBQLN4; refseq NM_020131
- NADHcomp_complex: symbol csa87; levels 0-1; CHEBI:16908; PubChem 439153; refseq NM_000398; Ensembl ENSG00000100243; hgnc 2873; UniProt P00387 CYB5R3; GeneID 1727; hgnc CYB5R3
- RofecoxibComp_complex: symbol csa52; levels 0-1; PubChem 5090; GeneID 2006; UniProt P15502 ELN; hgnc 3327; Ensembl ENSG00000049540; hgnc ELN; refseq NM_000501
- NEKs_complex: symbol csa34; levels 0-1; UniProt Q8TD19 NEK9; EC 2.7.11.1; GeneID 91754; hgnc 18591; refseq NM_033116; hgnc NEK9; Ensembl ENSG00000119638; hgnc NEK7
- dcafznf_complex: symbol csa29; levels 0-1; UniProt P61962 DCAF7; Ensembl ENSG00000136485; hgnc DCAF7; GeneID 10238; refseq NM_005828; hgnc 30915; hgnc 23589; hgnc ZNF503
- ERGIC1comp_complex: symbol csa119; levels 0-1; EC 3.4.19.12; EC 3.4.22.69; UniProt P0DTD1 rep; hgnc rep; EC 3.1.-.-; EC 2.7.7.48; EC 2.1.1.-; EC 3.4.22.-
- Nuclear_space_Pore_space_comp_complex: symbol csa21; levels 0-1; EC 2.7.7.48; EC 2.1.1.-; EC 3.4.19.12; EC 3.4.22.69; UniProt P0DTD1 rep; hgnc rep; EC 3.1.-.-; EC 3.4.22.-
- COPS_complex_nucleus: symbol csa40; levels 0-1; hgnc 2240; EC 3.4.-.-; Ensembl ENSG00000121022; UniProt Q92905 COPS5; GeneID 10987; hgnc COPS5; refseq NM_006837; Ensembl ENSG00000166200
- pathogen_complex: symbol csa85; levels 0-1; EC 3.4.19.12; EC 3.4.22.69; UniProt P0DTD1 rep; hgnc rep; EC 3.1.-.-; EC 2.7.7.48; EC 2.1.1.-; EC 3.4.22.-
- EDN1-homo_complex_nucleus: symbol csa36; levels 0-1; hgnc 3176; refseq NM_001955; UniProt P05305 EDN1; hgnc EDN1; GeneID 1906; Ensembl ENSG00000078401
- SBNOcomp_complex: symbol csa65; levels 0-1; EC 3.4.19.12; EC 3.4.22.69; UniProt P0DTD1 rep; hgnc rep; EC 3.1.-.-; EC 2.7.7.48; EC 2.1.1.-; EC 3.4.22.-
- EDN1-homo_complex_human_space_host: symbol csa38; levels 0-1; hgnc 3176; refseq NM_001955; UniProt P05305 EDN1; hgnc EDN1; GeneID 1906; Ensembl ENSG00000078401
- GTF2F2: symbol sa981; levels 0-1; fixed; GeneID 2963; refseq NM_004128; hgnc 4653; UniProt P13984 GTF2F2; EC 3.6.4.12; hgnc GTF2F2; Ensembl ENSG00000188342
- PLG: symbol sa1431; levels 0-1; hgnc PLG; EC 3.4.21.7; Ensembl ENSG00000122194; GeneID 5340; hgnc 9071; refseq NM_000301; UniProt P00747 PLG
- Rofecoxib_drug: symbol sa1154; levels 0-1; fixed; PubChem 5090
- SIRT5: symbol sa1408; levels 0-1; fixed; UniProt Q9NXA8 SIRT5; EC 2.3.1.-; hgnc SIRT5; hgnc 14933; GeneID 23408; Ensembl ENSG00000124523; refseq NM_001193267
- SRP72: symbol sa1346; levels 0-1; fixed; Ensembl ENSG00000174780; hgnc 11303; refseq NM_001267722; hgnc SRP72; GeneID 6731; UniProt O76094 SRP72
- LARP7: symbol sa1364; levels 0-1; fixed; hgnc 24912; Ensembl ENSG00000174720; hgnc LARP7; GeneID 51574; UniProt Q4G0J3 LARP7; refseq NM_016648
- ZNF250: symbol sa1415; levels 0-1; fixed; Ensembl ENSG00000196150; refseq NM_021061; hgnc ZNF250; GeneID 58500; UniProt P15622 ZNF250; hgnc 13044
- FOCAD: symbol sa1318; levels 0-1; fixed; hgnc FOCAD; UniProt Q5VW36 FOCAD; refseq NM_017794; hgnc 23377; Ensembl ENSG00000188352; GeneID 54914
- MRPS5: symbol sa1325; levels 0-1; fixed; Ensembl ENSG00000144029; UniProt P82675 MRPS5; hgnc 14498; hgnc MRPS5; refseq NM_031902; GeneID 64969
- favipiravir_drug: symbol sa1435; levels 0-1; fixed; PubChem 492405
- UBQLN4: symbol sa1108; levels 0-1; fixed; hgnc UBQLN4; refseq NM_020131; UniProt Q9NRR5 UBQLN4; hgnc 1237; GeneID 56893; Ensembl ENSG00000160803
- FBLN5: symbol sa1138; levels 0-1; fixed; hgnc FBLN5; refseq NM_001384158; hgnc 3602; Ensembl ENSG00000140092; UniProt Q9UBX5 FBLN5; GeneID 10516
- Zonisamide_drug: symbol sa1231; levels 0-1; fixed
- RHOA: symbol sa1305; levels 0-1; fixed; hgnc 667; refseq NM_001664; Ensembl ENSG00000067560; EC 3.6.5.2; GeneID 387; UniProt P61586 RHOA; hgnc RHOA
- (3,4-DIHYDROXY-2-NITROPHENYL)(PHENYL)METHANONE_drug: symbol sa1293; levels 0-1; fixed; PubChem 6914595
- MAT1A: symbol sa1123; levels 0-1; fixed; EC 2.5.1.6; Ensembl ENSG00000151224; hgnc 6903; hgnc MAT1A; GeneID 4143; UniProt Q00266 MAT1A; refseq NM_000429
- ENV: symbol sa1163; levels 0-1; fixed; hgnc env; UniProt A0A517FIL8
- NEK9: symbol sa979; levels 0-1; fixed; UniProt Q8TD19 NEK9; EC 2.7.11.1; GeneID 91754; hgnc 18591; refseq NM_033116; hgnc NEK9; Ensembl ENSG00000119638
- SPART: symbol sa970; levels 0-1; fixed; GeneID 23111; hgnc SPART; Ensembl ENSG00000133104; hgnc 18514; refseq NM_001142294; UniProt Q8N0X7 SPART
- NEK6: symbol sa1066; levels 0-1; fixed; GeneID 10783; EC 2.7.11.1; UniProt Q9HC98 NEK6; hgnc NEK6; refseq NM_014397; hgnc 7749; Ensembl ENSG00000119408
- NARS2: symbol sa1349; levels 0-1; fixed; hgnc 26274; UniProt Q96I59 NARS2; hgnc NARS2; Ensembl ENSG00000137513; GeneID 79731; refseq NM_024678; EC 6.1.1.22
- Vpr: symbol sa1085; levels 0-1; fixed; UniProt I2A5W5; hgnc vpr
- Insulin: symbol sa1160; levels 0-1; fixed; hgnc INS; GeneID 3630; UniProt P01308 INS
- COPS7A: symbol sa1088; levels 0-1; fixed; refseq NM_001164093; hgnc 16758; Ensembl ENSG00000111652; hgnc COPS7A; UniProt Q9UBW8 COPS7A; GeneID 50813
- GTF2B: symbol sa1058; levels 0-1; fixed; EC 2.3.1.48; GeneID 2959; hgnc 4648; UniProt Q00403 GTF2B; hgnc GTF2B; refseq NM_001514; Ensembl ENSG00000137947
- SCARB1: symbol sa1225; levels 0-1; fixed; UniProt Q8WTV0 SCARB1; hgnc 1664; Ensembl ENSG00000073060; hgnc SCARB1; GeneID 949; refseq NM_005505
- COPS2: symbol sa1090; levels 0-1; fixed; Ensembl ENSG00000166200; refseq NM_004236; GeneID 9318; hgnc 30747; UniProt P61201 COPS2; hgnc COPS2
- BCKDK: symbol sa1198; levels 0-1; fixed; EC 2.7.11.4; UniProt O14874 BCKDK; hgnc BCKDK; GeneID 10295; refseq NM_005881; Ensembl ENSG00000103507; hgnc 16902
- IMPDH2: symbol sa1395; levels 0-1; fixed; GeneID 3615; hgnc IMPDH2; EC 1.1.1.205; UniProt P12268 IMPDH2; refseq NM_000884; hgnc 6053; Ensembl ENSG00000178035
- MIB1: symbol sa977; levels 0-1; fixed; EC 2.3.2.27; UniProt Q86YT6 MIB1; GeneID 57534; refseq NM_020774; hgnc MIB1; Ensembl ENSG00000101752; hgnc 21086
- CA12: symbol sa1228; levels 0-1; fixed; hgnc 1371; UniProt O43570 CA12; GeneID 771; refseq NM_001218; EC 4.2.1.1; hgnc CA12; Ensembl ENSG00000074410
- Macitentan_drug: symbol sa1177; levels 0-1; fixed; PubChem 16004692
- AP2A2: symbol sa1392; levels 0-1; fixed; hgnc AP2A2; UniProt O94973 AP2A2; refseq NM_012305; GeneID 161; Ensembl ENSG00000183020; hgnc 562
- ssRNAoligo_rna: symbol sa1253; levels 0-1; fixed
- virus_replication_phenotype: symbol sa1194; levels 0-1
- SBNO1: symbol sa1195; levels 0-1; fixed; GeneID 55206; hgnc 22973; hgnc SBNO1; Ensembl ENSG00000139697; UniProt A3KN83 SBNO1; refseq NM_018183
- EDN1: symbol sa1074; levels 0-1; hgnc 3176; refseq NM_001955; UniProt P05305 EDN1; hgnc EDN1; GeneID 1906; Ensembl ENSG00000078401
- Nsp9_cell: symbol sa1428; levels 0-1; fixed; EC 2.7.7.48; EC 2.1.1.-; EC 3.4.19.12; EC 3.4.22.69; UniProt P0DTD1 rep; hgnc rep; EC 3.1.-.-; EC 3.4.22.-
- SRP19: symbol sa1372; levels 0-1; fixed; GeneID 6728; refseq NM_003135; hgnc SRP19; Ensembl ENSG00000153037; hgnc 11300; UniProt P09132 SRP19
- CYB5R3: symbol sa1260; levels 0-1; fixed; refseq NM_000398; Ensembl ENSG00000100243; hgnc 2873; UniProt P00387 CYB5R3; GeneID 1727; hgnc CYB5R3; EC 1.6.2.2
- Suramin_drug: symbol sa1412; levels 0-1; fixed; PubChem 5361
- NADH_simple_molecule: symbol sa1264; levels 0-1; fixed; CHEBI:16908; PubChem 439153
- DCAF7: symbol sa983; levels 0-1; fixed; UniProt P61962 DCAF7; Ensembl ENSG00000136485; hgnc DCAF7; GeneID 10238; refseq NM_005828; hgnc 30915
- Nsp10_nucleus: symbol sa1429; levels 0-1; fixed; EC 3.4.19.12; EC 3.4.22.69; UniProt P0DTD1 rep; hgnc rep; EC 3.1.-.-; EC 2.7.7.48; EC 2.1.1.-; EC 3.4.22.-
- Nsp10_mitochondrion: symbol sa1422; levels 0-1; fixed; EC 3.4.19.12; EC 3.4.22.69; UniProt P0DTD1 rep; hgnc rep; EC 3.1.-.-; EC 2.7.7.48; EC 2.1.1.-; EC 3.4.22.-
- Nafamostat_drug: symbol sa1434; levels 0-1; fixed; PubChem 4413
- COPS8: symbol sa1091; levels 0-1; fixed; refseq NM_006710; UniProt Q99627 COPS8; hgnc COPS8; GeneID 10920; Ensembl ENSG00000198612; hgnc 24335
- Hydrochlorothiazide_drug: symbol sa1237; levels 0-1; fixed; PubChem 3639
- EIF4H: symbol sa985; levels 0-1; fixed; UniProt Q15056 EIF4H; hgnc EIF4H; Ensembl ENSG00000106682; hgnc 12741; GeneID 7458; refseq NM_022170
- ZC3H7A_space_: symbol sa1216; levels 0-1; fixed; hgnc ZC3H7A; refseq NM_014153; UniProt Q8IWR0 ZC3H7A; Ensembl ENSG00000122299; GeneID 29066; hgnc 30959
- RAB7A: symbol sa1300; levels 0-1; fixed; hgnc 9788; hgnc RAB7A; UniProt P51149 RAB7A; GeneID 7879; refseq NM_004637; Ensembl ENSG00000075785
- Pyridoxal_space_phosphate_simple_molecule: symbol sa1340; levels 0-1; fixed; CHEBI:18405; PubChem 1051
- LOXL1: symbol sa1127; levels 0-1; fixed; hgnc 6665; refseq NM_005576; Ensembl ENSG00000129038; UniProt Q08397 LOXL1; hgnc LOXL1; EC 1.4.3.-; GeneID 4016
- Mycophenolic_space_acid_drug: symbol sa1398; levels 0-1; PubChem 446541
- EXOSC5: symbol sa1335; levels 0-1; fixed; UniProt Q9NQT4 EXOSC5; hgnc EXOSC5; hgnc 24662; refseq NM_020158; Ensembl ENSG00000077348; GeneID 56915
- Nsp8: symbol sa997; levels 0-1; fixed; EC 2.7.7.48; EC 2.1.1.-; EC 3.4.19.12; EC 3.4.22.69; UniProt P0DTD1 rep; hgnc rep; EC 3.1.-.-; EC 3.4.22.-
- Ambrisentan_drug: symbol sa1172; levels 0-1; fixed; PubChem 6918493
- POLR2E: symbol sa1056; levels 0-1; fixed; refseq NM_002695; UniProt P19388 POLR2E; Ensembl ENSG00000099817; hgnc POLR2E; hgnc 9192; GeneID 5434
- DDX10: symbol sa1366; levels 0-1; fixed; Ensembl ENSG00000178105; hgnc DDX10; refseq NM_004398; EC 3.6.4.13; hgnc 2735; GeneID 1662; UniProt Q13206 DDX10
- MRPS2: symbol sa1328; levels 0-1; fixed; hgnc 14495; refseq NM_001371401; GeneID 51116; Ensembl ENSG00000122140; hgnc MRPS2; UniProt Q9Y399 MRPS2
- POLR2G: symbol sa1057; levels 0-1; fixed; refseq NM_002696; hgnc POLR2G; hgnc 9194; GeneID 5436; UniProt P62487 POLR2G; Ensembl ENSG00000168002
- EDN1_rna: symbol sa1006; levels 0-1; hgnc 3176; refseq NM_001955; GeneID 1906; hgnc EDN1; UniProt P05305 EDN1; Ensembl ENSG00000078401
- BAG6: symbol sa1077; levels 0-1; fixed; UniProt P46379 BAG6; refseq NM_080703; GeneID 7917; Ensembl ENSG00000204463; hgnc 13919; hgnc BAG6
- COPS5: symbol sa1087; levels 0-1; fixed; hgnc 2240; EC 3.4.-.-; Ensembl ENSG00000121022; UniProt Q92905 COPS5; GeneID 10987; hgnc COPS5; refseq NM_006837
- NEK7: symbol sa1067; levels 0-1; fixed; EC 2.7.11.1; hgnc NEK7; refseq NM_133494; UniProt Q8TDX7 NEK7; GeneID 140609; Ensembl ENSG00000151414; hgnc 13386
- Acetylsalicylic_space_acid_drug: symbol sa1180; levels 0-1; fixed; PubChem 2244
- SEPSECS: symbol sa1337; levels 0-1; fixed; EC 2.9.1.2; hgnc 30605; UniProt Q9HD40 SEPSECS; hgnc SEPSECS; GeneID 51091; refseq NM_016955; Ensembl ENSG00000109618
- MAT2A: symbol sa1122; levels 0-1; fixed; UniProt P31153 MAT2A; EC 2.5.1.6; Ensembl ENSG00000168906; hgnc 6904; hgnc MAT2A; GeneID 4144; refseq NM_005911
- MYCBP2: symbol sa1219; levels 0-1; fixed; EC 2.3.2.33; UniProt O75592 MYCBP2; refseq NM_015057; GeneID 23077; hgnc MYCBP2; Ensembl ENSG00000005810; hgnc 23386
- 2-Methoxyestradiol_drug: symbol sa1296; levels 0-1; fixed; PubChem 66414
- Tolcapone_drug: symbol sa1281; levels 0-1; fixed; PubChem 4659569
- Benzthiazide_drug: symbol sa1244; levels 0-1; fixed; PubChem 2343
- NGDN: symbol sa1358; levels 0-1; fixed; GeneID 25983; UniProt Q8NEJ9 NGDN; hgnc NGDN; refseq NM_001042635; hgnc 20271; Ensembl ENSG00000129460
- Nsp14_nucleus: symbol sa1426; levels 0-1; fixed; EC 3.4.19.12; EC 3.4.22.69; hgnc rep; EC 3.1.-.-; GeneID 1489680; EC 2.7.7.48; EC 2.1.1.-; EC 3.4.22.-
- RALA: symbol sa1270; levels 0-1; fixed; Ensembl ENSG00000006451; hgnc RALA; refseq NM_005402; EC 3.6.5.2; UniProt P11233 RALA; hgnc 9839; GeneID 5898
- SRP54: symbol sa1369; levels 0-1; fixed; refseq NM_003136; hgnc 11301; GeneID 6729; Ensembl ENSG00000100883; hgnc SRP54; UniProt P61011 SRP54; EC 3.6.5.-
- Nsp7_cell: symbol sa1183; levels 0-1; fixed; EC 3.4.19.12; EC 3.4.22.69; UniProt P0DTD1 rep; hgnc rep; EC 3.1.-.-; EC 2.7.7.48; EC 2.1.1.-; EC 3.4.22.-
- LARP4B_space_: symbol sa1213; levels 0-1; fixed; UniProt Q92615 LARP4B; refseq NM_015155; GeneID 23185; hgnc 28987; Ensembl ENSG00000107929; hgnc LARP4B
- GDP_simple_molecule: symbol sa1274; levels 0-1; fixed; CHEBI:17552; PubChem 135398619
- PEG10: symbol sa1418; levels 0-1; fixed; GeneID 23089; hgnc 14005; refseq NM_015068; Ensembl ENSG00000242265; UniProt Q86TG7 PEG10; hgnc PEG10
- AP2M1: symbol sa1380; levels 0-1; fixed; UniProt Q96CW1 AP2M1; refseq NM_004068; hgnc AP2M1; GeneID 1173; Ensembl ENSG00000161203; hgnc 564
- Nsp14_cell: symbol sa1378; levels 0-1; fixed; EC 3.4.19.12; EC 3.4.22.69; hgnc rep; EC 3.1.-.-; GeneID 1489680; EC 2.7.7.48; EC 2.1.1.-; EC 3.4.22.-
- RdRpassembled_rna: symbol sa1189; levels 0-1; fixed; GeneID 8673700
- FAD_simple_molecule: symbol sa1389; levels 0-1; fixed; PubChem 643975; CHEBI:16238
- Mercaptopurine_drug: symbol sa1402; levels 0-1; fixed; PubChem 667490
- NEMF: symbol sa1376; levels 0-1; fixed; hgnc NEMF; GeneID 9147; Ensembl ENSG00000165525; hgnc 10663; UniProt O60524 NEMF; refseq NM_004713
- Sitaxentan_drug: symbol sa1169; levels 0-1; fixed; PubChem 643975
- Entacapone_drug: symbol sa1284; levels 0-1; fixed; PubChem 5281081
- Neutrophil_activation_phenotype: symbol sa1278; levels 0-1
- NUP88: symbol sa1046; levels 0-1; fixed; Ensembl ENSG00000108559; refseq NM_002532; GeneID 4927; UniProt Q99567 NUP88; hgnc NUP88; hgnc 8067